Pathway figure: Intestinal Wnt in the transition from physiology to oncology
Paper: Intestinal Wnt in the transition from physiology to oncology. Julia Swoboda, et al. World J Clin Oncol. 2022 Mar 24;13(3):168-185. PMC8966512, F1
Text mining of the figure suggests these Homo sapiens genes: DKK1, LRP5, LRP6, BCL9, APC
Text mining of the figure suggests these Mus musculus genes: Dkk1, Lrp5, Lrp6, Bcl9, Apc

Caption: Wnt signaling pathway. Activated Wnt signaling pathway: Wnt ligand binds to the transmembrane complex and activates Disheveled, which turns down the destruction complex. β-catenin accumulates in the cytoplasm and translocates in the nucleus, where it acts with several cofactors as a transcription factor. Inactivated Wnt signaling pathway: β-catenin is phosphorylated by the destruction complex and gets degraded. Dkk1: Dickkopf 1; GSK-3: Glycogen synthase kinase-3; APC: Adenomatous polyposis coli; PP2A: Protein phosphatase 2A; TCF/LEF: T-cell factor/lymphoid enhancer-binding factor; BCL9: B-cell lymphoma 9.
